Delphinidin-3-(p-coumaroyl)-rutinoside-5-glucoside <=> Petunidin-3-(p-coumaroyl)-rutinoside-5-glucoside
KEGG reaction R07905

[Equation]
Delphinidin-3-(p-coumaroyl)-rutinoside-5-glucoside <=> Petunidin-3-(p-coumaroyl)-rutinoside-5-glucoside

[Compounds]
* Delphinidin-3-(p-coumaroyl)-rutinoside-5-glucoside (C16294, C42H47O23)
* Petunidin-3-(p-coumaroyl)-rutinoside-5-glucoside (C16295, C43H49O23)

[Substrate-product pairs]
* Delphinidin-3-(p-coumaroyl)-rutinoside-5-glucoside / Petunidin-3-(p-coumaroyl)-rutinoside-5-glucoside (RC00392)

[Pathways]
* Anthocyanin biosynthesis (map00942)

[Enzymes]
* (EC 2.1.1.-)

[Comment]
* anthocyanin 3'-methyltransferase
